Complex: TRF-Rap1 complex I, 2MD
Species: Homo sapiens
Database: CORUM
Functions: DNA binding; nucleus; chromosome organization
Purification: molecular sieving
Reference: PMID 15316005

Subunits (6):
- POT1 (protection of telomeres 1): Protection of telomeres protein 1
- TERF1 (telomeric repeat binding factor 1): Telomeric repeat-binding factor 1
- TERF2 (telomeric repeat binding factor 2): Telomeric repeat-binding factor 2
- TERF2IP (TERF2 interacting protein): Telomeric repeat-binding factor 2-interacting protein 1
- TINF2 (TERF1 interacting nuclear factor 2): TERF1-interacting nuclear factor 2
- TNKS (tankyrase): Poly [ADP-ribose] polymerase tankyrase-1
